TCA cycle in Plasmodium cynomolgi strain B
Subsystem of iAM_Pc455, a genome-scale metabolic model of Plasmodium cynomolgi strain B. It holds 2 reactions and 1 gene.
The model file names no subsystems; reactions are grouped by the subsystem or pathway that their identifiers have in BiGG, VMH, KEGG or MetaCyc, so a group may be only a fragment of its pathway.

- Cis-Aconitate + H2O <=> Citrate in the mitochondria. Citrate hydro-lyase (cis-aconitate-forming), encoded by PCYB_122150.
- Cis-Aconitate + H2O <=> Isocitrate in the mitochondria. Isocitrate hydro-lyase (cis-aconitate-forming), encoded by PCYB_122150.